Pathway figure: PharmGKB summary: macrolide antibiotic pathway, pharmacokinetics/pharmacodynamics
Paper: PharmGKB summary: macrolide antibiotic pathway, pharmacokinetics/pharmacodynamics. Alison E. Fohner, et al. Pharmacogenet Genomics. ;27(4):164-167. PMC5346035, F1
Text mining of the figure suggests these Homo sapiens genes: ABCC2, ABCB1, CYP3A4, SLCO1B1, SLCO1B3, ORM1

Caption: The bacteriostatic and bactericidal properties of macrolide antibiotics result from inhibition of the 50S subunit of the 70S bacterial ribosome. Erythromycin is degraded in low pH environments, such as in the stomach, whereas clarithromycin and azithromycin are more acid stable, leading to increased bioavailability. Erythromycin and clarithromycin interact more extensively with drug transporters and metabolizing enzymes than does azithromycin due to different chemical properties. An interactive version of this pathway is available at PharmGKB [https://www.pharmgkb.org/pathway/PA166160731].
